Whole-exome sequencing identified mutational profiles of urothelial carcinoma post kidney transplantation
Whole-exome sequencing identified mutational profiles of urothelial carcinoma post kidney transplantation. Lee-Moay Lim, et al. J Transl Med. 2022;20:324. PMC9301867, F5

Protein network of Urothelial cancer (UC) relevant target protein with canonical pathway (CP). The molecules represented in CP were bladder cancer signaling and PI3K/AKT signaling. The relationships represented in light blue lines were genes involved in CP related to NTRK3, IKZF1, GNAQ, respectively

Possible Homo sapiens genes, matched automatically to the figure's text: EGFR, CXCL8, MMP2, VEGFA, RB1, CDKN2A, CP, GNAQ, HDAC5, HRAS, PIK3R1, SIN3A, CCND1, TP53, PIK3CA, AKT1, IKZF1, CDKN1A, ERBB2, FOXO1, NTRK3, MTOR, MAP2K1, HSP90AB1, CDKN1B, HSP90AA1
